Organism: Mus musculus
Source: PhosphoSitePlus regulatory sites

Modified sites with a known effect (2):
- S31 phosphorylation: PLEVAEGsPLYPGSD | domain Basic | process: cell differentiation, altered; transcription, inhibited | PMID 14739931
- S42 phosphorylation: PGSDGTLsPCQDQMP | domain Basic | process: cell differentiation, altered; transcription, inhibited | PMID 14739931

Protein: Myf6 (myogenic factor 6)
Protein type: DNA-binding; Transcription factor
UniProt: P15375
